Taste receptor type 2 member 7 (gene TAS2R7, UniProt Q9NYW3, HMDBP08043, locus 12p13); also called T2R7, TRB4, Taste receptor family B member 4

Organism: Homo sapiens
Location: Membrane; Multi-pass membrane protein
General function: Involved in G-protein coupled receptor activity
Specific function: Gustducin-coupled receptor implicated in the perception of bitter compounds in the oral cavity and the gastrointestinal tract. Signals through PLCB2 and the calcium-regulated cation channel TRPM5
Domains: TAS2R (PF05296)

Associated metabolites:
Calcium

Gene Ontology:
Component: membrane part; intrinsic to membrane; integral to membrane; cell part
Function: molecular transducer activity; signal transducer activity; receptor activity; transmembrane receptor activity; g-protein coupled receptor activity
Process: sensory perception of taste; sensory perception of chemical stimulus; sensory perception; neurological system process; system process; multicellular organismal process; g-protein coupled receptor protein signaling pathway; cell surface receptor linked signaling pathway; signaling pathway; signaling

References:
PMID 15489334, PMID 10761934, PMID 15496549, PMID 10761935, PMID 12139982, PMID 11696554, PMID 12581520